SMAD1 (Homo sapiens): relations recorded in Comparative Toxicogenomics Database
This database curates links between chemicals and genes. Its gene-to-gene pairs are inferred by rule, often only because both genes are linked to the same chemical, so the cited papers may not show a direct effect.

SMAD1 has its expression controlled by GREM1 [PMID 22525892]; INS [PMID 28628672]; NOG [PMID 27188386]; PIK3CA [PMID 20453058]; TGFB1.
SMAD1 has its state changed by BMP6 [PMID 10504300, 16931515]; EGF [PMID 23566955]; GDF2 [PMID 9748228, 9920917, 17068149, 17311849, 19592636]; SMURF1 [PMID 8653785, 9136927, 10458166, 11016919, 11158580, 17289590].
SMAD1 is affected by (-)-demecolcine [PMID 23649840]; (-)-epigallocatechin 3-gallate [PMID 22079256]; 3-isobutyl-1-methyl-7H-xanthine [PMID 28628672]; 4,4'-sulfonyldiphenol [PMID 28628672]; 4-hydroxynon-2-enal [PMID 12419474]; Arsenic [PMID 24675094]; Arsenic Trioxide [PMID 15761015, 29633893]; CGP 52608 [PMID 28238834]; Delta(9)-tetrahydrocannabinol [PMID 29691375]; Glyphosate [PMID 31295307]; N(alpha)-methyl-L-tryptophan [PMID 31054353]; N-acetyl-L-cysteine [PMID 32947957]; Resveratrol [PMID 21745208]; S-(1,2-dichlorovinyl)-L-cysteine [PMID 35811015]; Vincristine [PMID 23649840]; aflatoxin B1 [PMID 27153756]; aristolochic acid A [PMID 22525892, 33212167]; aucubin [PMID 29408431]; benzo[a]pyrene diol epoxide I [PMID 19150397, 20382639]; bisphenol F [PMID 28628672]; casticin [PMID 27862857]; cobalt dichloride [PMID 19320972]; copper(II) sulfate [PMID 19549813]; cytochalasin D [PMID 25756282]; dexamethasone [PMID 28628672].
SMAD1 is affected by divanadium pentaoxide [PMID 17459161]; dorsomorphin [PMID 23936038, 27188386]; doxorubicin [PMID 29803840]; entinostat [PMID 27188386]; enzyme inhibitor [PMID 30587574]; galangin [PMID 25268046]; indometacin [PMID 28628672]; leflunomide [PMID 28988120]; lipopolysaccharide [PMID 35811015]; nickel dichloride [PMID 30055191]; potassium chromate [PMID 22079256]; raloxifene hydrochloride [PMID 32947957]; rolipram [PMID 37020384]; sirtinol [PMID 21745208]; sodium arsenite [PMID 12760830, 16014739, 23566955]; tert-butyl hydroperoxide [PMID 12419474]; trichostatin A [PMID 24935251, 26272509, 27188386]; valproic acid [PMID 23179753, 24383497, 25192806, 25979313, 27188386, 28001369 and 1 more].
SMAD1 is in a complex with RORA.